LINC01881 (Homo sapiens): relations recorded in Comparative Toxicogenomics Database

LINC01881 is affected by Arsenic [PMID 27838757]; perfluorononanoic acid [PMID 32588087]; sodium arsenite [PMID 34032870]; sunitinib [PMID 31533062].